Enzyme: tripeptidyl-peptidase II
EC 3.4.14.10
Class: Hydrolases > Acting on peptide bonds (peptidases) > Dipeptidyl-peptidases and tripeptidyl-peptidases
Also called: tripeptidyl aminopeptidase; tripeptidyl peptidase; tripeptidyl aminopeptidase II; tripeptidyl peptidase II; TPP

Reaction
Release of an N-terminal tripeptide from a polypeptide

Comment
A cytosolic enzyme in peptidase family S8 (subtilisin family). Active at neutral pH. Inhibited by diisopropyl fluorophosphate. Formerly included in EC 3.4.14.8

Orthologs
tripeptidyl-peptidase II (TPP2, K01280): human TPP2; Arabidopsis TPP2

History
EC 3.4.14.10 created 1992 (part of EC 3.4.14.8 created 1989, incorporated 1992)

References
Balow RM et al. Tripeptidyl aminopeptidase in the extralysosomal fraction of rat liver. J Biol Chem 258:11622-8 (1983) PMID:6352701
Balow RM et al. Purification, substrate specificity, and classification of tripeptidyl peptidase II. J Biol Chem 261:2409-17 (1986) PMID:3511062
Tomkinson B and Zetterqvist O. Immunological cross-reactivity between human tripeptidyl peptidase II and fibronectin. Biochem J 267:149-54 (1990) PMID:1691635
